RHEA:49120: violacein synthase

Enzyme classification: EC 1.14.13.224, violacein synthase
Equation: protoviolaceinate + NADPH + O2 + H(+) = violaceinate + NADP(+) + H2O
Left side:
- protoviolaceinate: CHEBI:90898; formula C21H14N3O3, charge -1; SMILES O=C([O-])c1[nH]c(-c2c[nH]c3ccc(O)cc23)cc1-c1c[nH]c2ccccc12
- NADPH [NADPH(4−)]: CHEBI:57783; formula C21H26N7O17P3, charge -4; SMILES NC(=O)C1=CN([C@@H]2O[C@H](COP(=O)([O-])OP(=O)([O-])OC[C@H]3O[C@@H](n4cnc5c(N)ncnc54)[C@H](OP(=O)([O-])[O-])[C@@H]3O)[C@@H](O)[C@H]2O)C=CC1
- O2 [dioxygen]: CHEBI:15379; formula O2, charge 0; SMILES O=O
- H(+) [hydron]: CHEBI:15378; formula H, charge 1; SMILES [H+]
Right side:
- violaceinate: CHEBI:90900; formula C21H14N3O4, charge -1; SMILES O=C([O-])c1[nH]c(-c2c[nH]c3ccc(O)cc23)cc1-c1c(O)[nH]c2ccccc12
- NADP(+) [NADP(3−)]: CHEBI:58349; formula C21H25N7O17P3, charge -3; SMILES NC(=O)c1ccc[n+]([C@@H]2O[C@H](COP(=O)([O-])OP(=O)([O-])OC[C@H]3O[C@@H](n4cnc5c(N)ncnc54)[C@H](OP(=O)([O-])[O-])[C@@H]3O)[C@@H](O)[C@H]2O)c1
- H2O [water]: CHEBI:15377; formula H2O, charge 0; SMILES O
Reaction SMILES (left to right): O=C([O-])C1=C(C2=CNC3=C2C=CC=C3)C=C(C2=CNC3=C2C=C(O)C=C3)N1.NC(=O)C1=CN([C@@H]2O[C@H](COP(=O)([O-])OP(=O)([O-])OC[C@H]3O[C@@H](N4C=NC5=C4N=CN=C5N)[C@H](OP(=O)([O-])[O-])[C@@H]3O)[C@@H](O)[C@H]2O)C=CC1.O=O.[H+]>>O=C([O-])C1=C(C2=C(O)NC3=CC=CC=C32)C=C(C2=CNC3=CC=C(O)C=C32)N1.NC(=O)C1=CC=C[N+]([C@@H]2O[C@H](COP(=O)([O-])OP(=O)([O-])OC[C@H]3O[C@@H](N4C=NC5=C4N=CN=C5N)[C@H](OP(=O)([O-])[O-])[C@@H]3O)[C@@H](O)[C@H]2O)=C1.[H]O[H]
Status: approved, chemically balanced.
Cross-references: MetaCyc RXN-13342; KEGG R11135
Comment: RHEA:49120 part of RHEA:49728

Enzymes curated in Swiss-Prot (1 proteins, 1 organisms):
- Chromobacterium violaceum (strain ATCC 12472 / DSM 30191 / JCM 1249 / CCUG 213 / NBRC 12614 / NCIMB 9131 / NCTC 9757 / MK): vioC, Violacein synthase (Q9S3U9; experimental; PMID:17176066, PMID:17925955)

Literature: PMID:21779844, PMID:17176066, PMID:17925955
